2-(9Z-octadecenoyl)-glycerol + butanoyl-CoA = 1-butanoyl-2-(9Z-octadecenoyl)-glycerol + CoA
Rhea reaction RHEA:77271

Left side:
- 2-(9Z-octadecenoyl)-glycerol [2-oleoylglycerol]: CHEBI:73990; formula C21H40O4, charge 0; SMILES CCCCCCCC/C=C\CCCCCCCC(=O)OC(CO)CO
- butanoyl-CoA [butyryl-CoA(4−)]: CHEBI:57371; formula C25H38N7O17P3S, charge -4; SMILES CCCC(=O)SCCNC(=O)CCNC(=O)[C@H](O)C(C)(C)COP(=O)([O-])OP(=O)([O-])OC[C@H]1O[C@@H](n2cnc3c(N)ncnc32)[C@H](O)[C@@H]1OP(=O)([O-])[O-]
Right side:
- 1-butanoyl-2-(9Z-octadecenoyl)-glycerol [1-butanoyl-2-oleoylglycerol]: CHEBI:197386; formula C25H46O5, charge 0; SMILES CCCCCCCC/C=C\CCCCCCCC(=O)OC(CO)COC(=O)CCC
- CoA [coenzyme A(4−)]: CHEBI:57287; formula C21H32N7O16P3S, charge -4; SMILES CC(C)(COP(=O)([O-])OP(=O)([O-])OC[C@H]1O[C@@H](n2cnc3c(N)ncnc32)[C@H](O)[C@@H]1OP(=O)([O-])[O-])[C@@H](O)C(=O)NCCC(=O)NCCS
Reaction SMILES (left to right): CCCCCCCC/C=C\CCCCCCCC(=O)OC(CO)CO.CCCC(=O)SCCNC(=O)CCNC(=O)[C@H](O)C(C)(C)COP(=O)([O-])OP(=O)([O-])OC[C@H]1O[C@@H](N2C=NC3=C2N=CN=C3N)[C@H](O)[C@@H]1OP(=O)([O-])[O-]>>CCCCCCCC/C=C\CCCCCCCC(=O)OC(CO)COC(=O)CCC.CC(C)(COP(=O)([O-])OP(=O)([O-])OC[C@H]1O[C@@H](N2C=NC3=C2N=CN=C3N)[C@H](O)[C@@H]1OP(=O)([O-])[O-])[C@@H](O)C(=O)NCCC(=O)NCCS
Status: approved, chemically balanced.
Gene Ontology function: GO:0003846 2-acylglycerol O-acyltransferase activity
Specific form of: a 2-acylglycerol + an acyl-CoA = a 1,2-diacylglycerol + CoA (RHEA:16741)
General form of 1 reaction(s):
- 2-(9Z-octadecenoyl)-glycerol + butanoyl-CoA = 1-butanoyl-2-(9Z)-octadecenoyl-sn-glycerol + CoA (RHEA:38051)

Enzymes curated in Swiss-Prot (5 proteins, 3 organisms):
- Homo sapiens (Human): MOGAT2, 2-acylglycerol O-acyltransferase 2 (Q3SYC2; physiological direction left-to-right; experimental; PMID:12621063); MOGAT1, 2-acylglycerol O-acyltransferase 1 (Q96PD6; physiological direction left-to-right; by similarity)
- Mus musculus (Mouse): Mogat2, 2-acylglycerol O-acyltransferase 2 (Q80W94; physiological direction left-to-right; by similarity); Mogat1, 2-acylglycerol O-acyltransferase 1 (Q91ZV4; physiological direction left-to-right; experimental; PMID:12621063)
- Bos taurus (Bovine): MOGAT1, 2-acylglycerol O-acyltransferase 1 (Q70VZ7; physiological direction left-to-right; by similarity)

Literature: PMID:12621063
